Type: synthetic organic

Targets:
cyclin dependent kinase 12 [CDK12] (inhibitor, inhibition; pIC50 7.4; human; PMID 40080446)
cyclin dependent kinase 13 [CDK13] (inhibitor, inhibition; pIC50 7.6; human; PMID 40080446)

Ligand: YJZ5118